2,4-Dihydroxyhept-2-enedioate (cpd03708) in ModelSEED biochemistry

formula C7H8O6, charge -2, mass 188.0; SMILES O=C([O-])CCC(O)/C=C(\O)C(=O)[O-]; InChIKey APNIDHDQYISZAE-HYXAFXHYSA-L

Synonyms: 2,4-Dihydroxyhept-2-1,7-dioate; 2,4-Dihydroxyhept-2-enedioic acid; 4-hydroxy-2-ketoheptanedioate; 4-hydroxy-2-oxoheptanedioate

KEGG C06201; MetaCyc CPD-15125; ChEBI 73036; BiGG 24dhhed

Formed in:
- Pyruvate + 4-Oxobutanoate <=> 2,4-Dihydroxyhept-2-enedioate (rxn01203, EC 4.1.2.-)
- H2O + 2-Oxohept-3-enedioate <=> 2,4-Dihydroxyhept-2-enedioate (rxn02883, EC 4.2.1.-)
- H2O + 2-Hydroxyhepta-2,4-dienedioate <=> 2,4-Dihydroxyhept-2-enedioate (rxn04706, EC 4.2.1.-)